MIBiG BGC0002779: orfamide A, orfamide B

Organism: Pseudomonas sp. PH1b (NCBI taxon 1397282)
Biosynthetic class: NRPS, Type I (thioesterases U873_RS0121080 (Type I), U873_RS0121080 (Type I); release by macrolactonization)
Locus: NZ_AYMU01000012.1, positions 85862-127408. Evidence linking the locus to the compound: Correlation of genomic and metabolomic data [PMID 35876524]; Homology-based prediction [PMID 36719227]
Annotation: completeness unknown, quality questionable, entry pending.

Compounds
- orfamide A: class Lipopeptide, Macrocyclic; SMILES CCCCCCCCCCC[C@H](CC(N[C@@H](CC(C)C)C(N[C@H](CCC(O)=O)C(N[C@@H]1[C@H](OC([C@@H](NC([C@H](NC([C@@H](NC([C@@H](NC([C@H](NC([C@H](NC([C@H](NC1=O)[C@@H](C)CC)=O)CC(C)C)=O)CO)=O)CC(C)C)=O)CC(C)C)=O)CO)=O)C(C)C)=O)C)=O)=O)=O)O; structure evidence: NMR [PMID 35876524]; Total synthesis [PMID 35199896]; database ids npatlas:NPA001606
- orfamide B: class Lipopeptide, Macrocyclic; SMILES CCCCCCCCCCC[C@@H](O)CC(N[C@H](C(N[C@@H](C(N[C@@H]1[C@@H](C)OC([C@H](C(C)C)NC([C@@H](CO)NC([C@H](CC(C)C)NC([C@H](CC(C)C)NC([C@@H](CO)NC([C@@H](CC(C)C)NC([C@@H](C(C)C)NC1=O)=O)=O)=O)=O)=O)=O)=O)=O)CCC(O)=O)=O)CC(C)C)=O; structure evidence: NMR [PMID 35876524]; database ids npatlas:NPA002140

Genes, in cluster order
- U873_RS0121065 (WP_025130127.1; 259 aa, + strand): helix-turn-helix transcriptional regulator
- U873_RS0121070 (WP_025130128.1; 652 aa, - strand): MacB family efflux pump subunit. predicted role: transport
- macA (U873_RS0121075, WP_025130129.1; 383 aa, - strand): macrolide transporter subunit MacA. predicted role: transport
- U873_RS0121080 (WP_025130130.1; 4895 aa, - strand): non-ribosomal peptide synthetase. predicted role: biosynthetic; domain order Condensation_Dual - AMP-binding - PCP - Condensation_LCL - AMP-binding - PCP - Condensation_LCL - AMP-binding - PCP - Condensation_Dual - AMP-binding - PCP - Thioesterase - Thioesterase
- U873_RS0121085 (WP_025130131.1; 4363 aa, - strand): non-ribosomal peptide synthetase. predicted role: biosynthetic; domain order Condensation_Dual - AMP-binding - PCP - Condensation_Dual - AMP-binding - PCP - Condensation_Dual - AMP-binding - PCP - Condensation_Dual - AMP-binding - PCP
- U873_RS0121090 (WP_025130132.1; 2126 aa, - strand): non-ribosomal peptide synthetase. predicted role: biosynthetic; domain order Condensation_Starter - AMP-binding - PCP - Condensation_Dual - AMP-binding - PCP
- U873_RS0121095 (WP_025130133.1; 264 aa, + strand): helix-turn-helix transcriptional regulator
- U873_RS0121100 (WP_025130134.1; 473 aa, + strand): efflux transporter outer membrane subunit. predicted role: transport

Assembly line
Module 1 on U873_RS0121090 (NRPS type1): condensation (Starter) - adenylation selecting Leucine - PCP

References: PMID 35876524, PMID 36719227, PMID 35199896